RHEA:75447: (9Z,12Z)-octadecadienoate + AH2 + O2 = (9R)-hydroxy-(10E,12Z)-octadecadienoate + A + H2O

Participants:
- (9Z,12Z)-octadecadienoate [linoleate]: CHEBI:30245; formula C18H31O2, charge -1; SMILES CCCCC/C=C\C/C=C\CCCCCCCC(=O)[O-]
- AH2 [hydrogen donor]: CHEBI:17499; formula H2R, charge 0; SMILES [H]*[H]
- O2 [dioxygen]: CHEBI:15379; formula O2, charge 0; SMILES O=O
- (9R)-hydroxy-(10E,12Z)-octadecadienoate [9(R)-HODE(1−)]: CHEBI:77895; formula C18H31O3, charge -1; SMILES CCCCC/C=C\C=C\[C@H](O)CCCCCCCC(=O)[O-]
- A [hydrogen acceptor]: CHEBI:13193; formula R, charge 0; SMILES *
- H2O [water]: CHEBI:15377; formula H2O, charge 0; SMILES O
Reaction SMILES (left to right): CCCCC/C=C\C/C=C\CCCCCCCC(=O)[O-].[H]*[H].O=O>>CCCCC/C=C\C=C\[C@H](O)CCCCCCCC(=O)[O-].*.[H]O[H]
Status: approved, chemically balanced.
Specific form of: (9Z,12Z)-octadecadienoate + AH2 + O2 = 9-hydroxy-(10E,12Z)-octadecadienoate + A + H2O (RHEA:50864)

Enzymes curated in Swiss-Prot (17 proteins, 11 organisms):
- Ovis aries (Sheep): PTGS1, Prostaglandin G/H synthase 1 (P05979; physiological direction left-to-right; experimental; PMID:9448728); PTGS2, Prostaglandin G/H synthase 2 (P79208; physiological direction left-to-right; experimental; PMID:9448728)
- Bos taurus (Bovine): PTGS1, Prostaglandin G/H synthase 1 (O62664; physiological direction left-to-right; by similarity); PTGS2, Prostaglandin G/H synthase 2 (O62698; physiological direction left-to-right; by similarity)
- Canis lupus familiaris (Dog) (Canis familiaris): PTGS1, Prostaglandin G/H synthase 1 (Q8HZR1; physiological direction left-to-right; by similarity)
- Cavia porcellus (Guinea pig): PTGS2, Prostaglandin G/H synthase 2 (P70682; physiological direction left-to-right; by similarity)
- Equus caballus (Horse): PTGS2, Prostaglandin G/H synthase 2 (O19183; physiological direction left-to-right; by similarity)
- Gallus gallus (Chicken): PTGS2, Prostaglandin G/H synthase 2 (P27607; physiological direction left-to-right; by similarity)
- Homo sapiens (Human): PTGS1, Prostaglandin G/H synthase 1 (P23219; physiological direction left-to-right; by similarity); PTGS2, Prostaglandin G/H synthase 2 (P35354; physiological direction left-to-right; by similarity)
- Mus musculus (Mouse): Ptgs1, Prostaglandin G/H synthase 1 (P22437; physiological direction left-to-right; by similarity); Ptgs2, Prostaglandin G/H synthase 2 (Q05769; physiological direction left-to-right; by similarity)
- Neogale vison (American mink) (Mustela vison): PTGS2, Prostaglandin G/H synthase 2 (O62725; physiological direction left-to-right; by similarity)
- Oryctolagus cuniculus (Rabbit): PTGS2, Prostaglandin G/H synthase 2 (O02768; physiological direction left-to-right; by similarity); PTGS1, Prostaglandin G/H synthase 1 (O97554; physiological direction left-to-right; by similarity)
- Rattus norvegicus (Rat): Ptgs2, Prostaglandin G/H synthase 2 (P35355; physiological direction left-to-right; by similarity); Ptgs1, Prostaglandin G/H synthase 1 (Q63921; physiological direction left-to-right; by similarity)

Literature: PMID:9448728
